Text mining of the figure suggests these Homo sapiens genes: FFAR2, HDAC5, NLRP3, DAB2, AHR, MUC21

Caption: The role of AKK in UC. First, AKK may reduce colonic infiltrating macrophages through the SCFAs-SLC52A2/FFAR2 pathway and stimulate macrophage polarization from M1 to M2 in vivo, thereby alleviating the inflammatory response in mice with UC. In addition, AKK promotes mucin production by inducing an increase in the number and density of goblet cells, restoring the thickness of the mucus layer; simultaneously, its membrane proteins alleviate intestinal inflammatory stress via CREBH and miR-143/145. Moreover, AKK upregulates the expression of Occludin-1 and short-chain fatty acids(SCFAs) receptors, which can also promote the synthesis of retinoic acid in dendritic cells to regulate IL-22 activity and improve colonic damage in mice with UC by blocking the macrophage pro-inflammatory phenotype transition mediated by the HDAC5/DAB2 axis. On the other hand, AKK may reduce apoptosis by activating NLRP3 or AhR signaling pathways, or by downregulating the expression of calcium signaling pathway genes or upregulating cell cycle signaling pathway genes, or by alleviating intestinal epithelial cell inflammation through inhibiting the expression of upstream receptor genes of PI3K. Notably, the supplementation of AKK promotes the expression of tight junction proteins (such as ZO-1 and Occludin-1) and reduces colonic infiltrating cytotoxic T lymphocytes (CTLs), lowering the levels of pro-inflammatory cytokines (such as IL-1β, IL-6, and MCP-1), while promoting the expression of mucins (such as MUC2 and MUC3), further alleviating the inflammatory response
Paper: Advancements in understanding the relationship between Akkermansia muciniphila and the development of ulcerative colitis. Nie Xu, et al. Front Pediatr. 2025;13(NA). PMC12510826, F1
Pathway figure: Role of Akkermansia muciniphila (AKK) in ulcerative colitis
